retroviral-like aspartic protease 1
KEGG ortholog K24552
Symbol: ASPRV1
EC: 3.4.23.-

Pathways
Cornified envelope formation (map04382)

Diseases
Autosomal dominant lamellar ichthyosis (H02449)

Functional classification
KEGG Orthology (KO) > Brite Hierarchies > Protein families: metabolism > Peptidases and inhibitors
Peptidases and inhibitors > Aspartic peptidases > Family A28

Genes in model organisms
Homo sapiens (human): ASPRV1
Mus musculus (house mouse): Asprv1
Rattus norvegicus (rat): Asprv1

References
Bernard D et al. Identification and characterization of a novel retroviral-like aspartic protease specifically expressed in human epidermis. J Invest Dermatol 125:278-87 (2005) PMID:16098038
